MNXR120353: reaction in the MetaNetX namespace

Reaction: 20-deoxo-20-dihydro-12,13-deepoxyrosamicin (MNXM147746) + H(+) (MNXM1) + O2 (MNXM735438) + NADPH (MNXM738702) = 20-deoxo-20-dihydrorosamicin (MNXM147747) + NADP(+) (MNXM5) + H2O (WATER)
Mass and charge balanced.
EC numbers: 1.14.13

The same reaction in each source database:
- MetaCyc RXN-16753: 20-deoxo-20-dihydro-12,13-deepoxyrosamicin + dioxygen + NADPH + H+ => 20-deoxo-20-dihydrorosamicin + NADP+ + H2O
- ModelSEED rxn43381: NADPH + O2 + H+ + 20-deoxo-20-dihydro-12,13-deepoxyrosamicin = H2O + NADP + 20-deoxo-20-dihydrorosamicin
